Operon: feaB
Species: Escherichia coli K-12 MG1655
Database: RegulonDB 14.5
Location: 1447519-1449018, forward strand
Promoter sequences: the transcription start is the capital letter

Genes in order:
1. feaB (b1385): phenylacetaldehyde dehydrogenase

Transcription units:
- feaB, from promoter feaBp2 (sigma70), start -149 from feaB, sequence tttttattgttgcatttgtgttgcaataaacgaagctaatgagcctgactataggaaataAgtcttgtcaggcatagagac; ends at a mapped terminator. Weak evidence, PMID 16862137.
- feaB, from promoter feaBp1 (sigma70), start -27 from feaB, sequence gacaaagcgaatgtcacagcgaaaaaagtgacttttcttgtcgctgcgtacactgaaatcAcactgggtaaataataagga; activated by FeaR, CRP-cyclic-AMP; repressed by NsrR; ends at a mapped terminator. Strong evidence, PMID 16862137, 24013633.
